# (S)-Methylmalonate semialdehyde + CoA + NAD+ <=> (R)-Methylmalonyl-CoA + NADH + H+
KEGG reaction R03381

Equation
(S)-Methylmalonate semialdehyde + CoA + NAD+ <=> (R)-Methylmalonyl-CoA + NADH + H+

Compounds
  NAD+ (C00003, C21H28N7O14P2)
  NADH (C00004, C21H29N7O14P2)
  CoA (C00010, C21H36N7O16P3S)
  H+ (C00080, H)
  (R)-Methylmalonyl-CoA (C01213, C25H40N7O19P3S)
  (S)-Methylmalonate semialdehyde (C06002, C4H6O3)

Substrate-product pairs
  NAD+ / NADH (RC00001)
  CoA / (R)-Methylmalonyl-CoA (RC00004)
  (R)-Methylmalonyl-CoA / (S)-Methylmalonate semialdehyde (RC00846)

Pathways
  Propanoate metabolism (map00640)
  Metabolic pathways (map01100)

Enzymes
  (EC 1.2.1.-)
